# 3-O-methylgallate 3,4-dioxygenase
KEGG ortholog K15065
Symbol: desZ
EC: 1.13.11.-

Reactions catalysed:
* 3-O-Methylgallate + Oxygen <=> 2-Pyrone-4,6-dicarboxylate + Methanol (R04280)
* 3-O-Methylgallate + Oxygen <=> 4-Carboxy-2-hydroxy-6-methoxy-6-oxohexa-2,4-dienoate (R09272)

Pathways:
* Aminobenzoate degradation (map00627)
* Microbial metabolism in diverse environments (map01120)

References:
* Abe T et al. A tetrahydrofolate-dependent O-demethylase, LigM, is crucial for catabolism of vanillate and syringate in Sphingomonas paucimobilis SYK-6. J Bacteriol 187:2030-7 (2005) doi:10.1128/JB.187.6.2030-2037.2005
